# cholest-4-en-3-one,NADH:oxygen oxidoreductase (26-hydroxylating)
KEGG reaction R09859

Equation:
Cholest-4-en-3-one + 2 Reduced ferredoxin + 2 H+ + Oxygen <=> (25S)-26-Hydroxycholest-4-en-3-one + 2 Oxidized ferredoxin + H2O

Compounds:
* H2O (C00001, H2O)
* Oxygen (C00007, O2)
* H+ (C00080, H)
* Reduced ferredoxin (C00138)
* Oxidized ferredoxin (C00139)
* Cholest-4-en-3-one (C00599, C27H44O)
* (25S)-26-Hydroxycholest-4-en-3-one (C20143, C27H44O2)

Substrate-product pairs:
* Cholest-4-en-3-one / (25S)-26-Hydroxycholest-4-en-3-one (RC01216)

Enzymes:
* cholest-4-en-3-one 26-monooxygenase [(25S)-3-oxocholest-4-en-26-oate forming] (EC 1.14.15.29)

Comment:
* the first step of three-step reaction (see R11357, R09859+R11355+R11356)

Cross-references:
* RHEA: 31946
